CALB2: pathway-derived functional interactions
Reactome functional interaction network. Organism: Homo sapiens.

CALB2 is acted on by [expression control] TFAP2A.